Organism: Gloeophyllum trabeum (Brown rot fungus) (Agaricus trabeus)

Member: Endo-1,4-beta-xylanase Xyn10A, UniProt P84195, EC 3.2.1.4, 3.2.1.8
  Endohydrolysis of (1->4)-beta-D-xylosidic linkages in xylans. PMID:15870328
  Endohydrolysis of (1->4)-beta-D-glucosidic linkages in cellulose, lichenin and cereal beta-D-glucans. PMID:15870328
  Location: Secreted, extracellular space
  Function: Has xylanase, avicelase and cellobiohydrolase activity.

Pathway: xylan degradation (glycan degradation) in Gloeophyllum trabeum (Brown rot fungus) (Agaricus trabeus).
